Organism: Bacillus mycoides (strain KBAB4) (Bacillus weihenstephanensis)

Sub-pathway: L-glutamate 5-semialdehyde from L-glutamate
Step 1 of 2: Glutamate 5-kinase, gene proB (BcerKBAB4_2790), UniProt A9VK32, EC 2.7.2.11
  L-glutamate + ATP = L-glutamyl 5-phosphate + ADP [RHEA:14877]
  Location: Cytoplasm
  Function: Catalyzes the transfer of a phosphate group to glutamate to form L-glutamate 5-phosphate.
  Evidence for the pathway: by sequence model
Step 2 of 2: Gamma-glutamyl phosphate reductase, gene proA (BcerKBAB4_2789), UniProt A9VK31, EC 1.2.1.41
  L-glutamate 5-semialdehyde + phosphate + NADP(+) = L-glutamyl 5-phosphate + NADPH + H(+) [RHEA:19541]
  Location: Cytoplasm
  Function: Catalyzes the NADPH-dependent reduction of L-glutamate 5-phosphate into L-glutamate 5-semialdehyde and phosphate. The product spontaneously undergoes cyclization to form 1-pyrroline-5-carboxylate.
  Evidence for the pathway: by sequence model

Pathway: L-proline biosynthesis (amino-acid biosynthesis) in Bacillus mycoides (strain KBAB4) (Bacillus weihenstephanensis).
